antitoxin GhoS
KEGG ortholog K18840
Symbol: ghoS

[Genes in model organisms]
  Escherichia coli K-12 MG1655: ghoS
